C8y-C8y:O1a+*-*+Z:C8x+C8x-C8x+C8x
KEGG reaction class RC01809 (atom-type changes at the reaction centre, the different atoms and the matched atoms)

## Substrate-product pairs
- Phenol / Phenylboronic acid

## Reactions
- Phenylboronic acid + Oxygen <=> Phenol + Boric acid (R07697)
